Ligand: A-349821
Type: synthetic organic

Targets:
- H1 receptor [HRH1] (antagonist, inverse agonist; pKi 5.6; human; PMID 15294456)
- H3 receptor [HRH3] (antagonist, inverse agonist; pKi 9.4; human; PMID 15294456)
- H3 receptor [Hrh3] (antagonist, inverse agonist; pKi 8.8; rat; PMID 15294456)